EC 3.4.99.B1: RCE1 (BRENDA) (part 2 of 2)
Reaction: Proteolytically removes the C-terminal three residues of farnesylated and geranylated proteins

Mohammed, I.; Hampton, S.E.; Ashall, L.; Hildebrandt, E.R.; Kutlik, R.A.; Manandhar, S.P.; Floyd, B.J.; Smith, H.E.; Dozier, J.K.; Distefano, M.D.; Schmidt, W.K.; Dore, T.M. 8-Hydroxyquinoline-based inhibitors of the Rce1 protease disrupt Ras membrane localization in human cells (2016), Bioorg. Med. Chem., 24, 160-178 .
Organisms: Homo sapiens
Protein: RCE1 (Q9Y256)
Substrates and products: ABZ-KSKTKC(S-farnesyl)-K(Dnp)-IM + H2O -> ?
Inhibitors (-): 4-(((1-hydroxynaphthalen-2-yl)(phenyl)methyl)amino)benzoic acid (inhibitor causes a reduction in Rce1 in vitro activity, exhibits low cell toxicity, and induces mislocalization of EGFP-Ras from the plasma membrane in human colon carcinoma cells. FTase activity is not inhibited at concentrations as high as 50 microM); 4-(((4-bromo-2,6-difluorophenyl)(1-hydroxynaphthalen-2-yl)methyl)amino)benzoic acid (inhibitor causes a reduction in Rce1 in vitro activity, exhibits low cell toxicity, and induces mislocalization of EGFP-Ras from the plasma membrane in human colon carcinoma cells. FTase activity is not inhibited at concentrations as high as 50 microM); 4-(((4-bromophenyl)(1-hydroxynaphthalen-2-yl)methyl)amino)benzoic acid (inhibitor causes a reduction in Rce1 in vitro activity, exhibits low cell toxicity, and induces mislocalization of EGFP-Ras from the plasma membrane in human colon carcinoma cells. FTase activity is not inhibited at concentrations as high as 50 microM); 4-(((4-bromophenyl)(8-hydroxyquinolin-7-yl)methyl)amino)benzoate (inhibitor causes a reduction in Rce1 in vitro activity, exhibits low cell toxicity, and induces mislocalization of EGFP-Ras from the plasma membrane in human colon carcinoma cells. FTase activity is not inhibited at concentrations as high as 50 microM); 4-(((8-hydroxyquinolin-7-yl)(phenyl)methyl)amino)benzoate (inhibitor causes a reduction in Rce1 in vitro activity, exhibits low cell toxicity, and induces mislocalization of EGFP-Ras from the plasma membrane in human colon carcinoma cells)
IC50: 0.0067 mM for 4-(((4-bromophenyl)(8-hydroxyquinolin-7-yl)methyl)amino)benzoate (pH 7.0, 30°C); 0.0069 mM for 4-(((8-hydroxyquinolin-7-yl)(phenyl)methyl)amino)benzoate (pH 7.0, 30°C)
Source tissue: HCT-116 cell
Cloning: expression in Saccharomyces cerevisiae

Gentry, L.R.; Nishimura, A.; Cox, A.D.; Martin, T.D.; Tsygankov, D.; Nishida, M.; Elston, T.C.; Der, C.J. Divergent roles of CAAX motif-signaled posttranslational modifications in the regulation and subcellular localization of Ral GTPases (2015), J. Biol. Chem., 290, 22851-61 .
Organisms: Mus musculus
Protein: Rce1 (P57791)
Substrates and products: small GTPase RalA + H2O -> ?; small GTPase RalB + H2O -> ?
Function: physiological function (both Ras-like small GTPases RalA and RalB require Ras converting CAAX endopeptidase 1 (RCE1) for association with the plasma membrane, albeit not with endomembranes, and loss of RCE1 causes mislocalization as well as sustained activation of both RalA and RalB)
Source tissue: fibroblast

Ma , C.; Yang, Y.; Xu, L.; Tu, W.; Chen, F.; Wang, J. Rce1 suppresses invasion and metastasis of hepatocellular carcinoma via epithelial-mesenchymal transition induced by the TGF-beta1/H-Ras signaling pathway (2020), J. Cell. Physiol., 235, 2506-2520 .
Organisms: Homo sapiens
Protein: RCE1 (Q9Y256)
Function: physiological function Rce1 can bind with farnesyltransferase beta
Source tissue: hepatoma cell; liver
Application: medicine expression of Rce1 is significantly decreased in hepatocellular carcinoma compared with noncancerous tissues, while H-Ras expression is increased in the tumor. The expression of both is a close association with the differentiation and tumor-node-metastasis stage of the tumor. Rce1 is an independent prognostic indicator. Lower expression of Rce1 facilitates epithelial-mesenchymalctransition and promotes the invasion and metastasis of hepatocellular carcinoma